Reaction: alpha-D-Hexose 6-phosphate (MNXM10656) = alpha-D-Hexose 1-phosphate (MNXM733628)
Mass and charge balanced.
Compounds:
- alpha-D-Hexose 6-phosphate (MNXM10656; chebi:178383), C6H13O9P, charge 0, SMILES O=P(O)(O)OCC1O[C@H](O)C(O)C(O)C1O
- alpha-D-Hexose 1-phosphate (MNXM733628; keggC:C01171), C6H13O9P, charge 0, SMILES O=P(O)(O)O[C@H]1OC(CO)C(O)C(O)C1O

The same reaction in each source database:
- KEGG: alpha-D-Hexose 1-phosphate <=> alpha-D-Hexose 6-phosphate
- ModelSEED: alpha-D-Hexose 1-phosphate = alpha-D-Hexose 6-phosphate

Names: alpha-D-hexose 1-phosphate 1,6-phosphomutase; alpha-D-Hexose 1-phosphate 1,6-phosphomutase; R03319; phosphoglucomutase (alpha-D-glucose-1,6-bisphosphate-dependent)
EC numbers: 5.4.2.2 (phosphoglucomutase (alpha-D-glucose-1,6-bisphosphate-dependent))
Source identifiers: KEGG R03319, ModelSEED rxn02379
MetaNetX MNXR108091
